A KEGG ortholog group

Diseases
- Ehlers-Danlos syndrome dermatosparaxis type (H02244)

Functional classification
- KEGG Orthology (KO) > Brite Hierarchies > Protein families: metabolism > Peptidases and inhibitors
- Enzymes > 3. Hydrolases > 3.4  Acting on peptide bonds (peptidases) > 3.4.24  Metalloendopeptidases > 3.4.24.14  procollagen N-endopeptidase
- Peptidases and inhibitors > Metallo peptidases > Family M12: astacin/adamalysin family

Name of this ortholog: a disintegrin and metalloproteinase with thrombospondin motifs 2
KEGG ortholog K08618
Symbol: ADAMTS2
EC: 3.4.24.14

Genes in model organisms
- Homo sapiens (human): ADAMTS2
- Mus musculus (house mouse): Adamts2
- Rattus norvegicus (rat): Adamts2
- Danio rerio (zebrafish): 101884594, adamts2a

References
- Jones GC and Riley GP. ADAMTS proteinases: a multi-domain, multi-functional family with roles in extracellular matrix turnover and arthritis. Arthritis Res Ther 7:160-9 (2005) doi:10.1186/ar1783
- Colige A et al. Human Ehlers-Danlos syndrome type VII C and bovine dermatosparaxis are caused by mutations in the procollagen I N-proteinase gene. Am J Hum Genet 65:308-17 (1999) doi:10.1086/302504
